PLEKHF2 (Homo sapiens): relations recorded in Comparative Toxicogenomics Database
This database curates links between chemicals and genes. Its gene-to-gene pairs are inferred by rule, often only because both genes are linked to the same chemical, so the cited papers may not show a direct effect.

PLEKHF2 has its expression controlled by NOG [PMID 27188386].
PLEKHF2 is affected by 17beta-estradiol [PMID 26865669, 28711546, 31614463]; FR900359 [PMID 37730182]; Gold [PMID 25523186]; Lactic Acid [PMID 30851411]; N(alpha)-methyl-L-tryptophan [PMID 31054353]; Resveratrol [PMID 19167446]; Vitamin E [PMID 19244175]; acrylamide [PMID 28959563, 32763439]; all-trans-retinoic acid [PMID 33167477]; benzo[a]pyrene [PMID 27901495]; bisphenol A [PMID 33376534]; cisplatin [PMID 27594783]; cobalt dichloride [PMID 19376846]; copper(II) sulfate [PMID 19549813]; coumestrol [PMID 19167446]; cyclosporin A [PMID 25562108]; dicrotophos [PMID 28302478]; diethylstilbestrol [PMID 26865669]; dorsomorphin [PMID 27188386]; fulvestrant [PMID 26865669]; genistein [PMID 26865669]; hexestrol [PMID 26865669]; leflunomide [PMID 28988120]; mestranol [PMID 26865669]; paracetamol [PMID 21420995].
PLEKHF2 is affected by raloxifene hydrochloride [PMID 26865669]; thimerosal [PMID 27188386]; trichostatin A [PMID 24935251]; urethane [PMID 28818685]; valproic acid [PMID 23179753, 24383497, 26272509, 27188386]; vorinostat [PMID 27188386].